Causal activity model. Organism: Homo sapiens, [Clostridium] symbiosum WAL-14163.

1. heme oxygenase (decyclizing) activity, enabled by HMOX1 [direct assay, mutant phenotype: PMID 11121422, PMID 19556236, PMID 7703255]
   ferroheme b(2-) => biliverdin(2-) [PMID 11121422, PMID 19556236, PMID 7703255]
   occurs in: endoplasmic reticulum membrane [PMID 22419571, PMID 27184847]
   part of: heme catabolic process [PMID 7703255]

2. biliverdin reductase [NAD(P)H] activity, enabled by BLVRA [direct assay: PMID 10858451, PMID 7929092, PMID 8424666, PMID 8631357]
   biliverdin(2-) => bilirubin(2-) [PMID 10858451, PMID 7929092, PMID 8424666, PMID 8631357]
   occurs in: cytosol [PMID 7929092, PMID 8424666]
   part of: heme catabolic process [PMID 10858451]

3. glucuronosyltransferase activity, enabled by UGT1A1 [direct assay: PMID 18004206]
   bilirubin(2-) => bis(beta-glucosyluronate)bilirubin [PMID 18004206]
   part of: bilirubin conjugation (part of heme catabolic process) [PMID 18004206]

4. catalytic activity, enabled by protein [direct assay: PMID 35484230]
   bis(beta-glucosyluronate)bilirubin => bilirubin(2-) [PMID 35484230]
   part of: heme catabolic process [PMID 35484230]

5. oxidoreductase activity, acting on the CH-CH group of donors, enabled by bilR [direct assay: PMID 38172624]
   bilirubin(2-) => urobilinogen(2−) [PMID 38172624]
   part of: porphyrin-containing compound catabolic process (part of heme catabolic process) [PMID 38172624]

6. bilirubin transmembrane transporter activity, enabled by ABCC2 [mutant phenotype: PMID 10421658]
   bis(beta-glucosyluronate)bilirubin => bis(beta-glucosyluronate)bilirubin [PMID 10220572, PMID 10421658]
   occurs in: apical plasma membrane [PMID 10220572, PMID 11093739]
   part of: bilirubin transport (part of heme catabolic process) [PMID 10421658]

Gene products: ABCC2, BLVRA, HMOX1, UGT1A1, bilR

Model: Heme catabolic process into urobilinogen (Human)